Curated chemical-gene interactions, Comparative Toxicogenomics Database
Organism: Cavia porcellus

Interactions in context:
- the compound metabolite binds to and results in increased activity of OPRD1 protein (PMID 17142049)
- the compound binds to and results in increased activity of OPRM1 protein (PMID 17142049)
- the compound metabolite binds to and results in increased activity of OPRM1 protein (PMID 17142049)

Compound: 1,6-bis(N,N-dimethyl-2',6'-dimethyltyrosyl-1,2,3,4-tetrahydro-3-isoquinolineamido)hexane (MeSH C507634)
